ASCL1 (achaete-scute family bHLH transcription factor 1)
Homo sapiens, TRRUST v2

Content: regulatory links found by sentence-based text mining and checked by hand

Repressed targets (4):
- PCSK6 (proprotein convertase subtilisin/kexin type 6): PMID 11736660
- DKK1 (dickkopf Wnt signaling pathway inhibitor 1): PMID 19744316
- IGF2 (insulin like growth factor 2): PMID 20842449
- TPH1 (tryptophan hydroxylase 1): PMID 19744316

Targets, direction not stated (3):
- CHRNB4 (cholinergic receptor nicotinic beta 4 subunit): PMID 20124469
- CHRNA3 (cholinergic receptor nicotinic alpha 3 subunit): PMID 20124469
- CHRNA5 (cholinergic receptor nicotinic alpha 5 subunit): PMID 20124469
